Organism: Rhodopseudomonas palustris (strain TIE-1)

Member: Ubiquinone/menaquinone biosynthesis C-methyltransferase UbiE, gene ubiE (Rpal_0086), UniProt B3Q619, EC 2.1.1.163, 2.1.1.201
  a 2-demethylmenaquinol + S-adenosyl-L-methionine = a menaquinol + S-adenosyl-L-homocysteine + H(+) [RHEA:42640]
  a 2-methoxy-6-(all-trans-polyprenyl)benzene-1,4-diol + S-adenosyl-L-methionine = a 5-methoxy-2-methyl-3-(all-trans-polyprenyl)benzene-1,4-diol + S-adenosyl-L-homocysteine + H(+) [RHEA:28286]
  Function: Methyltransferase required for the conversion of demethylmenaquinol (DMKH2) to menaquinol (MKH2) and the conversion of 2-polyprenyl-6-methoxy-1,4-benzoquinol (DDMQH2) to 2-polyprenyl-3-methyl-6-methoxy-1,4-benzoquinol (DMQH2).
  Evidence for the pathway: by sequence model
Member: Ubiquinone biosynthesis O-methyltransferase, gene ubiG (Rpal_0607), UniProt B3QCF3, EC 2.1.1.222, 2.1.1.64
  a 3-demethylubiquinol + S-adenosyl-L-methionine = a ubiquinol + S-adenosyl-L-homocysteine + H(+) [RHEA:44380]
  a 3-(all-trans-polyprenyl)benzene-1,2-diol + S-adenosyl-L-methionine = a 2-methoxy-6-(all-trans-polyprenyl)phenol + S-adenosyl-L-homocysteine + H(+) [RHEA:31411]
  Function: O-methyltransferase that catalyzes the 2 O-methylation steps in the ubiquinone biosynthetic pathway.
  Evidence for the pathway: by sequence model

Pathway: ubiquinone biosynthesis (cofactor biosynthesis) in Rhodopseudomonas palustris (strain TIE-1).
